miRNAs that control signaling governing osteogenesis and adipogenesis
The role of microRNAs in cell fate determination of mesenchymal stem cells : balancing adipogenesis and osteogenesis. Hara Kang, et al. BMB Rep. 2015 Jun 30;48(6):319-323. PMC4578617, F1

miRNAs that control signaling governing osteogenesis and adipogenesis. BMP and Wnt signaling pathways have been demonstrated to preferentially induce the osteogenesis of MSCs at the expense of adipogenesis. miR-17-5p/miR-106a and miR-30c/miR-30d inhibit BMP signaling by targeting key components of the pathway, such as BMP2 and Smad1, respectively. miR-30e inhibits Wnt signaling via the repression of LPR6, a key coreceptor of Wnts.

Candidate Homo sapiens genes, from OCR of the figure and alias matching: BMP2, SMAD1, MSC, CTNNB1
